Pathway: L-lysine biosynthesis via DAP pathway
Organism: Staphylococcus aureus (strain Mu50 / ATCC 700699)

Class: Amino-acid biosynthesis

Sub-pathway: (S)-tetrahydrodipicolinate from L-aspartate
Step 3 of 4: 4-hydroxy-tetrahydrodipicolinate synthase, gene dapA (SAV1395), UniProt P63947, EC 4.3.3.7
  L-aspartate 4-semialdehyde + pyruvate = (2S,4S)-4-hydroxy-2,3,4,5-tetrahydrodipicolinate + H2O + H(+) [RHEA:34171]
  Location: Cytoplasm
  Evidence for the pathway: by sequence model
Step 4 of 4: 4-hydroxy-tetrahydrodipicolinate reductase, gene dapB (SAV1396), UniProt P63893, EC 1.17.1.8
  (S)-2,3,4,5-tetrahydrodipicolinate + NAD(+) + H2O = (2S,4S)-4-hydroxy-2,3,4,5-tetrahydrodipicolinate + NADH + H(+) [RHEA:35323]
  (S)-2,3,4,5-tetrahydrodipicolinate + NADP(+) + H2O = (2S,4S)-4-hydroxy-2,3,4,5-tetrahydrodipicolinate + NADPH + H(+) [RHEA:35331]
  Location: Cytoplasm
  Function: Catalyzes the conversion of 4-hydroxy-tetrahydrodipicolinate (HTPA) to tetrahydrodipicolinate.
  Evidence for the pathway: by sequence model

Sub-pathway: LL-2,6-diaminopimelate from (S)-tetrahydrodipicolinate (acetylase route)
Step 1 of 3: 2,3,4,5-tetrahydropyridine-2,6-dicarboxylate N-acetyltransferase, gene dapH (SAV1397), UniProt Q7A2S0, EC 2.3.1.89
  (S)-2,3,4,5-tetrahydrodipicolinate + acetyl-CoA + H2O = L-2-acetamido-6-oxoheptanedioate + CoA [RHEA:13085]
  Evidence for the pathway: by sequence model

Sub-pathway: LL-2,6-diaminopimelate from (S)-tetrahydrodipicolinate (succinylase route)
Step 3 of 3: Succinyl-diaminopimelate desuccinylase, gene dapE (SAV2006), UniProt Q931I4, EC 3.5.1.18
  N-succinyl-(2S,6S)-2,6-diaminopimelate + H2O = (2S,6S)-2,6-diaminopimelate + succinate [RHEA:22608]
  Cofactors: Zn(2+), Co(2+)
  Function: Catalyzes the hydrolysis of N-succinyl-L,L-diaminopimelic acid (NSDAP), forming succinate and LL-2,6-diaminopimelate (DAP), an intermediate involved in the bacterial biosynthesis of L-lysine, an essential component of the Gram-positive bacterial cell walls.
  Evidence for the pathway: by similarity
